Cell cycle phases M,G1, S and G2
Signalling relations curated in SPIKE. Organism: Homo sapiens.

Interacts with: NHEJ [PMID 16218827]